Reaction: 1-14:0-2-lysophosphatidylcholine + Triacylglycerol (18:1(9Z)/16:1(9Z)/18:1(9Z)) = Phosphatidylcholine(14:0/18:1(9Z)) + 1,2-Diacyl-sn-glycerol (1-(9Z)-octadecenoyl,2-(9Z)-hexadecenoyl, 18:1(9Z)/16:1(9Z))
Not balanced or not checked.
Compounds:
- 1-14:0-2-lysophosphatidylcholine (MNXM1091648; biggM:1agpc140)
- Triacylglycerol (18:1(9Z)/16:1(9Z)/18:1(9Z)) (MNXM1094217; biggM:tag1819Z1619Z1819Z)
- Phosphatidylcholine(14:0/18:1(9Z)) (MNXM1093706; biggM:pc1401819Z)
- 1,2-Diacyl-sn-glycerol (1-(9Z)-octadecenoyl,2-(9Z)-hexadecenoyl, 18:1(9Z)/16:1(9Z)) (MNXM147343; biggM:12dgr1819Z1619Z)

The same reaction in each source database:
- BiGG: 1-14:0-2-lysophosphatidylcholine + Triacylglycerol (18:1(9Z)/16:1(9Z)/18:1(9Z)) = 1,2-Diacyl-sn-glycerol (1-(9Z)-octadecenoyl,2-(9Z)-hexadecenoyl, 18:1(9Z)/16:1(9Z)) + Phosphatidylcholine(14:0/18:1(9Z))

Names: Phospholipid: diacylglycerol acyltransferase (18:1(9Z)/16:1(9Z)/18:1(9Z))

Source identifiers: BiGG PLDAGAT_OLE_HDE_OLE_PC_1_c
MetaNetX MNXR161820
